PurR regulon
Lactobacillus acidophilus NCFM, RegPrecise 3

Biological process: Purine metabolism
Effector: 5-phosphoribosyl 1-pyrophosphate
Regulator family: PurR
Regulator locus tag: LBA0218
Regulog: PurR - Lactobacillaceae
Regulator type: Transcription factor
Regulation mode: repressor
Size: 19 genes in 7 operons
Method: comparative genomics reconstruction; positions are relative to the first gene's start codon

Regulated operons:
Operon guaC
  Site: AAAACCGAATTAT at -120 (score 4.4)
  guaC (LBA1893): GMP reductase (EC 1.7.1.7)
Operon purC-purS-purQ-purL-purF-purM-purN-purH-purD
  Site: AAACACGAACGAT at -151 (score 5.3)
  purC (LBA1559): Phosphoribosylaminoimidazole-succinocarboxamide synthase (EC 6.3.2.6)
  purS (LBA1558): Phosphoribosylformylglycinamidine synthase, PurS subunit (EC 6.3.5.3)
  purQ (LBA1557): Phosphoribosylformylglycinamidine synthase, glutamine amidotransferase subunit (EC 6.3.5.3)
  purL (LBA1556): Phosphoribosylformylglycinamidine synthase, synthetase subunit (EC 6.3.5.3)
  purF (LBA1555): Amidophosphoribosyltransferase (EC 2.4.2.14)
  purM (LBA1554): Phosphoribosylformylglycinamidine cyclo-ligase (EC 6.3.3.1)
  purN (LBA1553): Phosphoribosylglycinamide formyltransferase (EC 2.1.2.2)
  purH (LBA1552): IMP cyclohydrolase (EC 3.5.4.10) / Phosphoribosylaminoimidazolecarboxamide formyltransferase (EC 2.1.2.3)
  purD (LBA1551): Phosphoribosylamine--glycine ligase (EC 6.3.4.13)
Operon fhs-purE-purK
  Site: ATATAAGAACAAT at -59 (score 4.4)
  fhs (LBA1562): Formate--tetrahydrofolate ligase (EC 6.3.4.3)
  purE (LBA1561): Phosphoribosylaminoimidazole carboxylase catalytic subunit (EC 4.1.1.21)
  purK (LBA1560): Phosphoribosylaminoimidazole carboxylase ATPase subunit (EC 4.1.1.21)
Operon purA-purB
  Site: AAAATCGAACTAT at -123 (score 4.9)
  purA (LBA1892): Adenylosuccinate synthetase (EC 6.3.4.4)
  purB (LBA1891): Adenylosuccinate lyase (EC 4.3.2.2)
Operon pbuO
  Site: AAAGGAGAACAAT at 29 (score 4.4)
  pbuO (LBA1956): Guanine/hypoxanthine permease
Operon purR-glmU
  Site: AAAACCAAACATT at -27 (score 4.8)
  purR (LBA0218): Purine metabolism transcriptional regulator PurR, PurR family
  glmU (LBA0219): N-acetylglucosamine-1-phosphate uridyltransferase (EC 2.7.7.23) / Glucosamine-1-phosphate N-acetyltransferase (EC 2.3.1.157)
Operon pbuO
  Site: AAACACGAACAAT at -30 (score 5.6)
  pbuO (LBA1952): Guanine/hypoxanthine permease
